Relations of Homo sapiens PMFBP1 in Comparative Toxicogenomics Database, through Pathway Commons
Gene-to-gene relations here were derived automatically, often by joining two papers through a shared chemical. They need not mean that one gene acts on the other.

PMFBP1 has its state changed by AQP7 [PMID 11972053, 32406909]; AQP9 [PMID 11972053, 19341753, 32406909]; AS3MT [PMID 28537708, 32406909]; CTSL [PMID 23968587, 32406909]; CXCL8 [PMID 25435355, 28238931]; GSTO1 [PMID 16930657, 32406909]; HSPA1A [PMID 25435355, 31730894]; PNP [PMID 12928150, 19248796, 32406909]; SLCO1B1 [PMID 16479312, 32406909].
PMFBP1 is affected by S-(1,2-dichlorovinyl)-L-cysteine [PMID 35811015]; aflatoxin B1 [PMID 30157460, 32234424]; aristolochic acid A [PMID 33212167]; arsenite(3-) [PMID 32406909]; benzo[a]pyrene [PMID 25435355, 27901495]; bisphenol A [PMID 31601247]; cisplatin [PMID 27594783]; fulvestrant [PMID 31601247]; hydroquinone [PMID 31256213]; lipopolysaccharide [PMID 35811015]; propanal [PMID 26079696]; sodium arsenite [PMID 28589171, 34032870]; urethane [PMID 28818685].
PMFBP1 is in a complex with G3BP1.